# Deoxymiroestrol
KEGG compound C18164

## Properties
  Formula: C20H22O5
  Exact mass: 342.1467
  Mol weight: 342.38

## Classification
  Phytochemical compounds > Terpenoids > Steroids > Others

## Cross-references
  PubChem: 96024380
  ChEBI: 81554
  NIKKAJI: J1.491.291F
